MNXR202707: reaction in the MetaNetX namespace

Reaction: 3 2-oxoglutarate (MNXM1368744) + 2-[(1R,8S,14R,15R)-11-hydroxy-14,15-bis[(6E)-oct-6-en-1-yl]-3,5,9-trioxo-4,10-dioxatetracyclo[9.4.0.0(2,6).0(8,12)]pentadeca-2(6),12-dien-8-yl]acetate (MNXM1379892) + 3 O2 (MNXM735438) = phomoidride A (MNXM1379891) + 3 CO2 (MNXM13) + 3 succinate (MNXM25) + H2O (WATER)
Mass and charge balanced.

The same reaction in each source database:
- Rhea 77655: 2-[(1R,8S,14R,15R)-11-hydroxy-14,15-bis[(6E)-oct-6-en-1-yl]-3,5,9-trioxo-4,10-dioxatetracyclo[9.4.0.0(2,6).0(8,12)]pentadeca-2(6),12-dien-8-yl]acetate + 3 2-oxoglutarate + 3 O2 = phomoidride A + 3 succinate + 3 CO2 + H2O
